Type: protein
Organism: Homo sapiens

Targets:
- [this protein] destabilizes TTYH2 by polyubiquitination. PMID 18577513
- [this protein] destabilizes TTYH3 by polyubiquitination. PMID 18577513
- [this protein] up-regulates the activity of NF2 by ubiquitination at Lys396. PMID 33058421
- [this protein] up-regulates the activity of TRAF3 by ubiquitination. PMID 33608556
- [this protein] destabilizes CLCN5 by ubiquitination. PMID 15489223
- [this protein] destabilizes KCNH2 by ubiquitination. PMID 21463633
- [this protein] destabilizes OGG1 by ubiquitination. PMID 33282879
- [this protein] destabilizes SCN10A by ubiquitination. PMID 23778145
- [this protein] destabilizes SCN11A by ubiquitination. PMID 23778145
- [this protein] destabilizes SCN1A by ubiquitination. PMID 23778145
- [this protein] destabilizes SCN2A by ubiquitination. PMID 23778145
- [this protein] destabilizes SCN3A by ubiquitination. PMID 23778145
- [this protein] destabilizes SCN4A by ubiquitination. PMID 23778145
- [this protein] destabilizes SCN5A by ubiquitination. PMID 23778145
- [this protein] destabilizes SCN8A by ubiquitination. PMID 23778145
- [this protein] destabilizes SCN9A by ubiquitination. PMID 23778145
- [this protein] destabilizes SCNN1A by ubiquitination. PMID 15586017
- [this protein] down-regulates the quantity of SLC1A2 by ubiquitination. PMID 28151476
- [this protein] down-regulates SMAD2 by ubiquitination. PMID 19917253
- [this protein] down-regulates the activity of SMAD2 by ubiquitination. PMID 19917253
- [this protein] down-regulates SMAD3 by ubiquitination. PMID 19917253
- [this protein] down-regulates the activity of SMAD3 by ubiquitination. PMID 19917253
- [this protein] destabilizes SPHK2 by ubiquitination. PMID 34305532
- [this protein] destabilizes ULK1 by ubiquitination at Lys933. PMID 27932573

Regulator: NEDD4L
Identifier: Q96PU5
Protein name: E3 ubiquitin-protein ligase NEDD4-like